Increased Mortality leads to Decreased, population 1
Key event relationship 756, AOP-Wiki
Upstream event: Increased Mortality
Downstream event: Decreased, population 1

Part of:
- Glutamate-gated chloride channel activation leading to acute mortality (AOP 113)